Data on one enzyme class from the literature (BRENDA) (part 21 of 26)
Reaction: a 2'-deoxyribonucleoside 5'-triphosphate + DNAn = diphosphate + DNAn+1
Substrates and products in Thermococcus pacificus: deoxynucleoside triphosphate + DNAn -> diphosphate + DNAn+1 [Lee 2010b]
Metals and ions in Thermococcus pacificus: Mg2+ (highly dependent on MgCl2, with maximal activity at 12 mM MgCl2 and no detectable activity in the absence of MgCl2) [Lee 2010b]
Activators (+) in Thermococcus pacificus: (NH4)2SO4 (optimal concentration of 20 mM, inhibition below and above 20 mM) [Lee 2010b]
Inhibitors (-) in Thermococcus pacificus: (NH4)2SO4 (optimal concentration of 20 mM, inhibition below and above 20 mM) [Lee 2010b]; KCl [Lee 2010b]
KM in Thermococcus pacificus: 0.0000032 mM for DNAn (pH 7.5, 75°C, template in the presence of an excess of annealed primer, fusion protein of the Sso7d protein to the C-terminus of Tpa DNA polymerase) [Lee 2010b]; 0.0000057 mM for DNAn (pH 7.5, 75°C, template in the presence of an excess of annealed primer, unmodified Tpa DNA polymerase) [Lee 2010b]; 0.17 mM for deoxynucleoside triphosphate (pH 7.5, 75°C, KM-value of each nucleotide in an equimolar mixture of the four nucleotides, fusion protein of the Sso7d protein to the C-terminus of Tpa DNA polymerase) [Lee 2010b]; 0.64 mM for deoxynucleoside triphosphate (pH 7.5, 75°C, KM-value of each nucleotide in an equimolar mixture of the four nucleotides, unmodified Tpa DNA polymerase) [Lee 2010b]
kcat in Thermococcus pacificus: Tpa-S DNA polymerase (the fusion of the Sso7d protein to the C-terminus of Tpa DNA polymerase) has nearly an identical turnover rate for DNA with the unmodified Tpa DNA polymerase. However, Tpa-S DNA polymerase has a somewhat higher (about 1.26fold) turnover rate in nucleotide incorporation than Tpa DNA polymerase [Lee 2010b]; 12.9 s-1 for DNAn (pH 7.5, 75°C, mol of template, in the presence of an excess of annealed primer, fusion protein of the Sso7d protein to the C-terminus of Tpa DNA polymerase) [Lee 2010b]; 13.6 s-1 for DNAn (pH 7.5, 75°C, mol of template, in the presence of an excess of annealed primer, unmodified Tpa DNA polymerase) [Lee 2010b]; 92 s-1 for deoxynucleoside triphosphate (pH 7.5, 75°C, turnover number of each nucleotide in an equimolar mixture of the four nucleotides, unmodified Tpa DNA polymerase) [Lee 2010b]; 116 s-1 for deoxynucleoside triphosphate (pH 7.5, 75°C, turnover number of each nucleotide in an equimolar mixture of the four nucleotides, fusion protein of the Sso7d protein to the C-terminus of Tpa DNA polymerase) [Lee 2010b]
Variants in Thermococcus pacificus: Tpa-S DNA polymerase (the fusion of the Sso7d protein to the C-terminus of Tpa DNA polymerase) improves the performance of the Tpa DNA polymerase to make it suitable for long and rapid polymerase chain reaction [Lee 2010b]
Subunits in Thermococcus pacificus: x * 90000, SDS-PAGE [Lee 2010b]; x * 90054, calculated from sequence [Lee 2010b]
Molecular weight in Thermococcus pacificus: 90000 Da (x * 90000, SDS-PAGE) [Lee 2010b]; 90054 Da (x * 90054, calculated from sequence) [Lee 2010b]
pH optimum in Thermococcus pacificus: 7.5 [Lee 2010b]
pH range in Thermococcus pacificus: 6.5-8.5 (pH 6.5: about 50% of maximal activity, pH 8.5: about 40% of maximal activity) [Lee 2010b]
Temperature optimum in Thermococcus pacificus: 75 °C [Lee 2010b]
Temperature range in Thermococcus pacificus: 65-90 °C (65°C: about 40% of maximal activity, 90°C: about 50% of maximal activity) [Lee 2010b]
Thermal stability in Thermococcus pacificus: 99 °C (half-life: 3 h) [Lee 2010b]
Cloning in Thermococcus pacificus: expression in Escherichia coli [Lee 2010b]
Application in Thermococcus pacificus: molecular biology (generation of a unique one enzyme system with high fidelity to allow highly accurate and efficient amplification of DNA targets using polymerase chain reaction by fusing Sso7d protein to Tpa DNA polymerase) [Lee 2010b]
Natural substrates and products in Herpes simplex virus: deoxynucleoside triphosphate + DNAn -> diphosphate + DNAn+1 [Weissbach 1981, Terry 1992, Khare 2002]
Substrates and products in Herpes simplex virus: deoxynucleoside triphosphate + DNAn -> diphosphate + DNAn+1 (beta-polymerase can copy a synthetic ribohomopolymer such as (A)n*(dT)12 as well as the corresponding deoxyribohomopolymer (dA)n*(dT)12 or activated DNA, alpha-polymerase utilizes the deoxyribohomopolymer (dA)n*dT12-18 eight times better than (A)n*dT12) [Weissbach 1981]
Metals and ions in Herpes simplex virus: K+ [Weissbach 1981]; Mg2+ (stimulates at 3 mM) [Weissbach 1981]; Mn2+ [Weissbach 1981]
Activators (+) in Herpes simplex virus: DTT (3fold stimulation at 5 mM) [Weissbach 1981]
Inhibitors (-) in Herpes simplex virus: aphidicolin [Weissbach 1981]; ara-ATP [Weissbach 1981]; Dideoxynucleoside 5'-triphosphate [Weissbach 1981]; N-ethylmaleimide [Weissbach 1981]; Phosphoformate [Weissbach 1981]; Phosphonoacetate [Weissbach 1981]; Zn2+ [Weissbach 1981]; Oosporein (50% inhibition at 0.075 mM) [Terry 1992]
Specific activity in Herpes simplex virus: 0.795 µmol/min/mg [Weissbach 1981]
Variants in Herpes simplex virus: R113A (mutation reduces viral yield (2fold), alters the kinetics of viral DNA replication, and decreases the fidelity of DNA replication) [Jiang 2007]; R182A (mutation reduces viral yield (2fold), alters the kinetics of viral DNA replication, and decreases the fidelity of DNA replication) [Jiang 2007]; R279A (mutation reduces viral yield (5fold), alters the kinetics of viral DNA replication, and decreases the fidelity of DNA replication) [Jiang 2007]; R280A (mutation reduces viral yield (5fold), alters the kinetics of viral DNA replication, and decreases the fidelity of DNA replication) [Jiang 2007]
Molecular weight in Herpes simplex virus: 144000 Da (SDS-PAGE) [Weissbach 1981]
pH optimum in Herpes simplex virus: 8-8.5 [Weissbach 1981]
Storage in Herpes simplex virus: -20°C or -70°C, 50 mM Tris-HCl, 1 mM EDTA, 50% glycerol, stable [Weissbach 1981]
Purification in Herpes simplex virus: from infected RC-37 cells [Weissbach 1981]
Natural substrates and products in Bombyx mori: deoxynucleoside triphosphate + DNAn -> diphosphate + DNAn+1 [Niranjanakumari 1993]; the R2 polymerase can utilize both RNA and DNA templates, but the processivity of the enzyme on single stranded DNA templates is higher than its processivity on RNA templates, R2-RT is also capable of synthesizing the second DNA strand during retrotransposition [Kurzynska-Kokorniak 2007b]
Substrates and products in Bombyx mori: deoxynucleoside triphosphate + DNAn -> diphosphate + DNAn+1 (exonuclease 3'--5' activity, pol epsilon) [Niranjanakumari 1993]; deoxynucleoside triphosphate + DNAn -> diphosphate + DNAn+1 (template specificity of DNA polymerase epsilon) [Niranjanakumari 1993]; deoxynucleoside triphosphate + DNAn R2-RT is capable of efficiently utilizing single-stranded DNA (ssDNA) as a template. The processivity of the enzyme on ssDNA templates is higher than its processivity on RNA templates. This finding suggests that R2-RT is also capable of synthesizing the second DNA strand during retrotransposition; products: diphosphate + DNAn+1 [Kurzynska-Kokorniak 2007a]; deoxynucleoside triphosphate + DNAn -> diphosphate + DNAn+1 [Kurzynska-Kokorniak 2007b]
Activators (+) in Bombyx mori: dimethyl sulfoxide (inhibition of DNA polymerase epsilon, stimulation of DNA polymerase delta) [Niranjanakumari 1993]
Inhibitors (-) in Bombyx mori: 2-(p-n-Butylanilino)-2'-deoxyadenosine 5'-triphosphate (inhibition of DNA polymerase alpha) [Niranjanakumari 1993]; aphidicolin (DNA polymerase epsilon, 80% inhibition at 0.002 mg/ml) [Niranjanakumari 1993]; dimethyl sulfoxide (inhibition of DNA polymerase epsilon, stimulation of DNA polymerase delta) [Niranjanakumari 1993]; no inhibition of DNA polymerase epsilon by 2-(p-n-butylanilino)-2'-deoxyadenosine 5'-triphosphate [Niranjanakumari 1993]; N2-(p-n-butylphenyl)-2'-deoxyguanosine 5'-triphosphate (inhibition of DNA polymerase alpha) [Niranjanakumari 1993]
Specific activity in Bombyx mori: 0.015 µmol/min/mg (polymerase epsilon, exonuclease activity) [Niranjanakumari 1993]; 0.031 µmol/min/mg (polymerase epsilon, polymerase activity) [Niranjanakumari 1993]
Source tissue in Bombyx mori: larva [Niranjanakumari 1993]; silk gland [Niranjanakumari 1993]
Subunits in Bombyx mori: dimer (1 * 215000 + 1 * 42000, polymerase epsilon, denaturing PAGE) [Niranjanakumari 1993]
Molecular weight in Bombyx mori: 42000 Da (1 * 215000 + 1 * 42000, polymerase epsilon, denaturing PAGE) [Niranjanakumari 1993]; 215000 Da (1 * 215000 + 1 * 42000, polymerase epsilon, denaturing PAGE) [Niranjanakumari 1993]
pH optimum in Bombyx mori: 6.5 [Niranjanakumari 1993]
Cloning in Bombyx mori: expressed in Escherichia coli strain JM109 [Kurzynska-Kokorniak 2007b]
Purification in Bombyx mori: DNA polymerase alpha, delta and epsilon [Niranjanakumari 1993]
Substrates and products in Sulfophobococcus zilligii: deoxynucleoside triphosphate + DNAn calf thymus DNA; products: diphosphate + DNAn+1 [Lee 2006]; Szi DNA polymerase possesses associated 3'-5' and 5'-3' exonuclease activities; products: (not stated) [Lee 2006]
Metals and ions in Sulfophobococcus zilligii: Mg2+ activates, optimal concentration is 1.5-2.5 mM [Lee 2006]; Mn2+ optimal Mn2+ concentration is 0.5 mM [Lee 2006]
Activators (+) in Sulfophobococcus zilligii: bovine serum albumin DNA polymerase is stabilized with an approximately 25% increase in enzyme activity [Lee 2006]; Triton X-100 DNA polymerase is stabilized with an approximately 25% increase in enzyme activity [Lee 2006]
Inhibitors (-) in Sulfophobococcus zilligii: EDTA 2 mM, complete inhibition [Lee 2006]; K+ [Lee 2006]; NH4+ [Lee 2006]
Subunits in Sulfophobococcus zilligii: x * 89500, SDS-PAGE [Lee 2006]; x * 91268, calculated from sequence [Lee 2006]
Molecular weight in Sulfophobococcus zilligii: 89500 x * 89500, SDS-PAGE [Lee 2006]; 91268 x * 91268, calculated from sequence [Lee 2006]
Temperature optimum in Sulfophobococcus zilligii: 75 calf thymus DNA template [Lee 2006]
Stability in Sulfophobococcus zilligii: DNA polymerase is stabilized by bovine serum albumin and Triton X-100 [Lee 2006]
Cloning in Sulfophobococcus zilligii: DNA polymerase gene is expressed under the control of the T7lac promoter on the expression vector pET-28a(+) in Escherichia coli BL21-CodonPlus(DE3)-RIL [Lee 2006]
Purification in Sulfophobococcus zilligii: recombinant [Lee 2006]
Specific activity (µmol/min/mg) in Sulfophobococcus zilligii: 0.0033 [Lee 2006]
Temperature Range [°C] in Sulfophobococcus zilligii: 60 90 60°C: about 45% of maximal activity, 90°C: about 40% of maximal activity, calf thymus DNA template [Lee 2006]
Temperature Stability [°C] in Sulfophobococcus zilligii: 95 half-life in presence of 0.02% bovine serum albumin: 4.5 h [Lee 2006]
pH Optimum in Sulfophobococcus zilligii: 6.5 7 [Lee 2006]
Reaction and mechanism in Micrococcus luteus: a 2'-deoxyribonucleoside 5'-triphosphate + DNAn = diphosphate + DNAn+1 (mechanism) [Kornberg 1974a]
Natural substrates and products in Micrococcus luteus: deoxynucleoside triphosphate + DNAn -> diphosphate + DNAn+1 [Kornberg 1974a, Hamilton 1974]
Substrates and products in Micrococcus luteus: deoxynucleoside triphosphate + DNAn -> diphosphate + DNAn+1 (no exonuclease 5'--3' activity: pol II) [Kornberg 1974a]; deoxynucleoside triphosphate + DNAn -> diphosphate + DNAn+1 (can initiate polymer synthesis de novo, pol I) [Kornberg 1974a]; deoxynucleoside triphosphate + DNAn -> diphosphate + DNAn+1 (single strands, pol I, but not pol II and III) [Kornberg 1974a]; deoxynucleoside triphosphate + DNAn -> diphosphate + DNAn+1 (single-stranded 5'-ends greater than 100 nucleotides, pol I, but not pol II and pol III) [Kornberg 1974a]; deoxynucleoside triphosphate + DNAn -> diphosphate + DNAn+1 (catalyzes DNA-template-directed extension of the 3'-end of a DNA strand by one nucleotide at a time, cannot initiate a chain de novo, requires a primer which may be DNA or RNA) [Kornberg 1974a]; deoxynucleoside triphosphate + DNAn -> diphosphate + DNAn+1 (exonuclease 3'--5' activity, pol I) [Kornberg 1974a]; deoxynucleoside triphosphate + DNAn -> diphosphate + DNAn+1 (nicked duplex is no substrate of polymerase I) [Kornberg 1974a]; deoxynucleoside triphosphate + DNAn -> diphosphate + DNAn+1 (nicked duplex, as poly d(A-T), pol I) [Kornberg 1974a]; deoxynucleoside triphosphate + DNAn -> diphosphate + DNAn+1 (exonuclease 5'--3' activity, pol I) [Kornberg 1974a]; deoxynucleoside triphosphate + DNAn -> diphosphate + DNAn+1 (exonuclease 5'--3' activity) [Hamilton 1974]; deoxynucleoside triphosphate + DNAn -> diphosphate + DNAn+1 (exonuclease 3'--5' activity) [Hamilton 1974]
Metals and ions in Micrococcus luteus: Mg2+ (divalent cation required, Mg2+ or Mn2+) [Hamilton 1974]; Mg2+ (stimulates at 4 mM) [Hamilton 1974]; Mn2+ (stimulates at 0.2 mM) [Hamilton 1974]; Mn2+ (divalent cation required, Mn2+ or Mg2+) [Hamilton 1974]
Inhibitors (-) in Micrococcus luteus: SH-blocking agents (pol II and III) [Kornberg 1974a]
Specific activity in Micrococcus luteus: 0.66-1.66 µmol/min/mg [Hamilton 1974]
Molecular weight in Micrococcus luteus: 110000 Da (polymerase I) [Kornberg 1974a]
pH optimum in Micrococcus luteus: 7.3-7.5 (potassium phosphate buffer) [Hamilton 1974]; 7.5-8 (Tris-HCl buffer) [Hamilton 1974]
Metals and ions in Geobacillus kaue: KCl (required, optimal at 85 mM) [Caglayan 2011]; Mg2+ (polI activity is absolutely dependent on the presence of divalent cations Mg2+ and Mn2+, Mn2+ cannot be replaced with Mg2+ completely, optimal at 8 mM) [Caglayan 2011]; Mn2+ (polI activity is absolutely dependent on the presence of divalent cations Mg2+ and Mn2+, Mn2+ cannot be replaced with Mg2+ completely) [Caglayan 2011]; polI activity requires the presence of monovalent ions, above 100 mM, monovalent salts become inhibitory for the activity [Caglayan 2011]; NaCl (required, optimal at 100 mM) [Caglayan 2011]; NH4Cl (required, optimal at 80 mM) [Caglayan 2011]
Inhibitors (-) in Geobacillus kaue: polI activity requires the presence of monovalent ions, above 100 mM, monovalent salts become inhibitory for the activity [Caglayan 2011]
Specific activity in Geobacillus kaue: 37 µmol/min/mg (recombinant purified detagged enzyme, pH 7.5, 37°C) [Caglayan 2011]
Function in Geobacillus kaue: evolution (DNA polymerase I belongs to the DNA polymerase family A, all the functionally important regions in the polymerase active site of Geobacillus kaue polI are conserved, phylogenetic analysis, evolutionary relationship of diverse Geobacillus species, overview) [Caglayan 2011]
Subunits in Geobacillus kaue: x * 99000, about, sequence calcualtion [Caglayan 2011]; three-dimensional structure prediction using homology modeling. The structure for DNA polymerase domain (residues 471-878) of Gkaue polI is depicted resembling a right hand with fingers, palm, and thumb subdomains [Caglayan 2011]
Molecular weight in Geobacillus kaue: 99000 Da (x * 99000, about, sequence calcualtion) [Caglayan 2011]
pH optimum in Geobacillus kaue: 7.5-8.5 [Caglayan 2011]
pH range in Geobacillus kaue: 5-9 (activity range, activity declines sharply above pH 9.0) [Caglayan 2011]
Temperature optimum in Geobacillus kaue: 70 °C [Caglayan 2011]
Thermal stability in Geobacillus kaue: 80 °C (purified recombinant enzyme, 15 min, loss of 50% activity) [Caglayan 2011]
Cloning in Geobacillus kaue: gene polA, DNA and amino acid sequence determination and analysis, phylogenetic analysis, expression of His-tagged enzyme in Escherichia coli strain JM109(DE3) [Caglayan 2011]
Purification in Geobacillus kaue: recombinant His-tagged polI from Escherichia coli strain JM109(DE3) by nickel affinity chromatography [Caglayan 2011]
Natural substrates and products in Oryctolagus cuniculus: deoxynucleoside triphosphate + DNAn -> diphosphate + DNAn+1 [Bambara 1991, Makarova 2008]
Activators (+) in Oryctolagus cuniculus: dimethyl sulfoxide (stimulates DNA polymerase alpha and delta, inhibits human DNA polymerase epsilon) [Bambara 1991]; proliferating cell nuclear antigen (PCNA, specific auxiliary factor stimulating DNA polymerase delta) [Bambara 1991]
Inhibitors (-) in Oryctolagus cuniculus: 2-(p-n-Butylanilino)-2'-deoxyadenosine 5'-triphosphate (inhibition of DNA polymerase alpha at 100fold lower concentration than DNA polymerase delta) [Bambara 1991]; aphidicolin (DNA polymerase alpha; DNA polymerase delta; DNA polymerase epsilon) [Bambara 1991]; Carbonyldiphosphonate [Bambara 1991]; Dideoxynucleoside 5'-triphosphate (polymerase epsilon, slightly sensitive) [Bambara 1991]; N2-(p-n-butylphenyl)-2'-deoxyguanosine 5'-triphosphate (inhibition of DNA polymerase alpha at 100fold; lower concentration than DNA polymerase delta) [Bambara 1991]
Source tissue in Oryctolagus cuniculus: bone marrow [Bambara 1991]; brain [Makarova 2008]; heart [Makarova 2008]; kidney [Makarova 2008]; liver [Makarova 2008]; lung [Makarova 2008]; ovary [Makarova 2008]; testis [Makarova 2008]
Molecular weight in Oryctolagus cuniculus: 122000 Da (DNA polymerase epsilon, gel filtration) [Bambara 1991]
Temperature optimum in Oryctolagus cuniculus: 37 °C [Makarova 2008]
Natural substrates and products in Streptococcus pneumoniae: deoxynucleoside triphosphate + DNAn -> diphosphate + DNAn+1 [Amblar 1998a, Amblar 1998b]
Substrates and products in Streptococcus pneumoniae: ATP + primed M13 -> ? [Amblar 1998a]; deoxynucleoside triphosphate + DNAn -> diphosphate + DNAn+1 (exonuclease 5'--3' activity, pol I) [Amblar 1998a, Amblar 1998b]; deoxynucleoside triphosphate + primed M13n -> diphosphate + primed M13n+1 [Amblar 1998a]
Metals and ions in Streptococcus pneumoniae: Mg2+ (exonuclease acitivity shows equal efficiency with Mg2+ and Mn2+, mutant D190A shows preference for Mn2+) [Amblar 1998a]; Mn2+ (exonuclease acitivity shows equal efficiency with Mg2+ and Mn2+, mutant D190A shows preference for Mn2+) [Amblar 1998a]; Mg2+ (higher polymerase activity with Mg2+ than with Mn2+, exonuclease acitivity shows equal efficiency with Mg2+ and Mn2+) [Amblar 1998b]
kcat in Streptococcus pneumoniae: 0.000042 s-1 for primed M13 (exonuclease activity, D190A mutant, pH 7.6, 37°C) [Amblar 1998a]; 0.011 s-1 for primed M13 (exonuclease activity, wild-type, pH 7.6, 37°C) [Amblar 1998a]; 0.056 s-1 for ATP (polymerase activity, D190A mutant, pH 7.6, 37°C) [Amblar 1998a]
Specific activity in Streptococcus pneumoniae: 4.7 µmol/min/mg (D190A mutant) [Amblar 1998a]; 9.84 µmol/min/mg (D10A mutant) [Amblar 1998a]; 9.84 µmol/min/mg [Amblar 1998b]
Variants in Streptococcus pneumoniae: D190A (retains polymerase activity, reduced exonuclease activity, changes in dependency on metal activation of exonuclease activity) [Amblar 1998a]; D10A (retains polymerase activity, reduced exonuclease activity, changes in dependency on metal activation of exonuclease activity) [Amblar 1998b]
Molecular weight in Streptococcus pneumoniae: 99000 Da (SDS-PAGE) [Amblar 1998b]
Temperature optimum in Streptococcus pneumoniae: 37 °C [Amblar 1998b]
Temperature range in Streptococcus pneumoniae: 37-55 °C (highest activity at 37°C, enzyme is also active at 55°C) [Amblar 1998b]
Cloning in Streptococcus pneumoniae: wild-type and D10A mutant [Amblar 1998a, Amblar 1998b]; wild-type and D190A mutant [Amblar 1998a]
Natural substrates and products in Thermococcus fumicolans: deoxynucleoside triphosphate + DNAn -> diphosphate + DNAn+1 [Saves 2000]
Substrates and products in Thermococcus fumicolans: deoxynucleoside triphosphate + DNAn -> diphosphate + DNAn+1 (PI-TfuI recognizes a minimal sequence of 16 base pairs, PI-TfuII requires a sequence of 21 base pairs, both enzymes have endonuclease activity) [Saves 2000]; deoxynucleoside triphosphate + DNAn -> diphosphate + DNAn+1 [Cambon-Bonavita 2004]
Metals and ions in Thermococcus fumicolans: Mg2+ (PI-TfuI utilizes either Mg2+ or Mn2+, PI-TfuII only utilizes Mg2+) [Saves 2000]; Mn2+ (PI-TfuI utilizes either Mg2+ or Mn2+, PI-TfuII only utilizes Mg2+) [Saves 2000]; KCl (increase in KCl concentration from 10 to 75 mM results in a 10fold increase in polymerase activity) [Cambon-Bonavita 2004]
Inhibitors (-) in Thermococcus fumicolans: PI-TfuII is inhibited by one of the cleavage products [Saves 2000]
Molecular weight in Thermococcus fumicolans: 89000 Da (protein band possibly corresponding to mature DNA polymerase, SDS-PAGE) [Cambon-Bonavita 2004]; 170000 Da (protein precursor containing the DNA polymerase with both inteins, SDS-PAGE) [Cambon-Bonavita 2004]
Temperature optimum in Thermococcus fumicolans: 70 °C [Saves 2000]; 72 °C [Cambon-Bonavita 2004]
Thermal stability in Thermococcus fumicolans: 70 °C (stable) [Saves 2000]; 92 °C (retains 50% of its activity after 7 h) [Cambon-Bonavita 2004]; 95 °C (retains 50% of its activity after 3.3 h) [Cambon-Bonavita 2004]; 100 °C (retains 50% of its activity after 2 h) [Cambon-Bonavita 2004]
Cloning in Thermococcus fumicolans: PI-TfuI and PI-TfuII [Saves 2000]; expression in Escherichia coli [Cambon-Bonavita 2004]
Purification in Thermococcus fumicolans: PI-TfuI and PI-TfuII [Saves 2000]
Natural substrates and products in Human alphaherpesvirus 1: comparing RNA primer-templates and DNA primer templates of identical sequence show that herpes polymerase greatly prefers to elongate the DNA primer by 650-26000fold, thus accounting for the extremely low efficiency with which herpes polymerase elongates primase-synthesized primers [Cavanaugh 2009]
Substrates and products in Human alphaherpesvirus 1: deoxynucleoside triphosphate + DNAn -> diphosphate + DNAn+1 [Souza 2008, Sergerie 2008]; deoxynucleoside triphosphate + DNAn -> diphosphate + DNAn+1 (herpes polymerase only elongates primase-synthesized primers at least 8 nucleotides long) [Cavanaugh 2009]
Inhibitors (-) in Human alphaherpesvirus 1: 4-oxo-dihydroquinoline (binds at the polymerase active site interacting non-covalently with both the polymerase and the DNA duplex) [Liu 2006b]; 6-chloro-1,4-dihydro-4-oxo-1-(beta-D-ribofuranosyl) quinoline-3-carboxylic acid (noncompetitive inhibitor) [Souza 2008]; 6-chloro-1,4-dihydro-4-oxo-1H-quinoline-3-carboxylic acid [Souza 2008]; acyclovir triphosphate [Souza 2008]; aphidicolin [Souza 2008]
Ki in Human alphaherpesvirus 1: 0.0001 mM for 6-chloro-1,4-dihydro-4-oxo-1-(beta-D-ribofuranosyl) quinoline-3-carboxylic acid (in 50 mM Tris-HCl (pH 8.0), 8 mM MgCl2, and 0.5 mM dithiohtreitol, at 37°C) [Souza 2008]; 0.0002 mM for 6-chloro-1,4-dihydro-4-oxo-1H-quinoline-3-carboxylic acid (in 50 mM Tris-HCl (pH 8.0), 8 mM MgCl2, and 0.5 mM dithiohtreitol, at 37°C) [Souza 2008]; 0.0003 mM for aphidicolin (in 50 mM Tris-HCl (pH 8.0), 8 mM MgCl2, and 0.5 mM dithiohtreitol, at 37°C) [Souza 2008]; 0.0004 mM for acyclovir triphosphate (in 50 mM Tris-HCl (pH 8.0), 8 mM MgCl2, and 0.5 mM dithiohtreitol, at 37°C) [Souza 2008]
Variants in Human alphaherpesvirus 1: D907V (mutant is less resistant to acyclovir and cidofovir than the wild type enzyme) [Sergerie 2008]; L778M (mutant is less resistant to acyclovir and cidofovir than the wild type enzyme) [Sergerie 2008]
Crystal structure in Human alphaherpesvirus 1: hanging drop vapor diffusion, crystal structure at 2.7 A resolution, crystals of HSV POL belong to space group P212121, with typical unit cell dimensions of a = 103.9 A, b = 125.6 A, c = 220.6 A [Liu 2006b]
Cloning in Human alphaherpesvirus 1: a fusion protein consisting of bacterial maltose-binding protein and full-length HSV 1 POL is constructed with either one factor Xa cleavage site at the linker region or with a second factor Xa site right after Asn-42 of HSV POL. The maltose-binding protein-HSV POL fusion protein is expressed in a baculovirus/insect cell system [Liu 2006b]
Purification in Human alphaherpesvirus 1: partially purified from HSV-1-infected Vero cells, DEAE-cellulose column chromatography, and phosphate cellulose column chromatography [Souza 2008]
Substrates and products in Sulfolobus islandicus: deoxynucleoside triphosphate + DNAn -> diphosphate + DNAn+1 [Lipps 2004]
Metals and ions in Sulfolobus islandicus: Mn2+ (in a MnCl2-soaked crystal, a Mn2+ is bound to one of the oxygens of the Asp111 side chain) [Lipps 2004]
Variants in Sulfolobus islandicus: D111A (94% loss of DNA polymerase activity) [Lipps 2004]; D171A (96% loss of DNA polymerase activity) [Lipps 2004]; E113A (92% loss of DNA polymerase activity) [Lipps 2004]; E128A (23% loss of DNA polymerase activity) [Lipps 2004]; H145A (98% loss of DNA polymerase activity) [Lipps 2004]; H190A (31% loss of DNA polymerase activity) [Lipps 2004]; K65A (98% loss of DNA polymerase activity) [Lipps 2004]; K66A (70% loss of DNA polymerase activity) [Lipps 2004]; K70A (19% loss of DNA polymerase activity) [Lipps 2004]; N176A (2% increase of DNA polymerase activity) [Lipps 2004]; S184A (46% loss of DNA polymerase activity) [Lipps 2004]; T134A (23% loss of DNA polymerase activity) [Lipps 2004]; T139A (83% loss of DNA polymerase activity) [Lipps 2004]; Y147A (19% loss of DNA polymerase activity) [Lipps 2004]; Y178A (40% loss of DNA polymerase activity) [Lipps 2004]; Y46A (2% loss of DNA polymerase activity) [Lipps 2004]
Crystal structure in Sulfolobus islandicus: structure-function analysis of the pRN1 primase-polymerase domain. The crystal structure shows a central depression lined by conserved residues. Mutations on one side of the depression reduce DNA affinity. On the opposite side of the depression cluster three acidic residues and a histidine, which are required for primase and DNA polymerase activity. One acidic residue binds a manganese ion, suggestive of a metal-dependent catalytic mechanism. The structure does not show any similarity to DNA polymerases, but is distantly related to archaeal and eukaryotic primases, with corresponding active-site residues [Lipps 2004]

Enzyme: EC 2.7.7.7: DNA-directed DNA polymerase.
Protein in Thermococcus pacificus: studied in [Lee 2010b]
Protein in Herpes simplex virus: HeLa cells infected with [Weissbach 1981]; type I DNA polymerase [Terry 1992]; studied in [Khare 2002, Jiang 2007]
Protein in Bombyx mori: studied in [Niranjanakumari 1993, Kurzynska-Kokorniak 2007a, Kurzynska-Kokorniak 2007b]
Names used in Bombyx mori: R2-RT [Kurzynska-Kokorniak 2007a, Kurzynska-Kokorniak 2007b]; R2 polymerase [Kurzynska-Kokorniak 2007b]; R2 reverse transcriptase (capable of efficiently utilizing single-stranded DNA as a template) [Kurzynska-Kokorniak 2007b]
Protein in Sulfophobococcus zilligii: Q29Y55 [Lee 2006]
Names used in Sulfophobococcus zilligii: family B-type DNA polymerase [Lee 2006]; Szi DNA polymerase [Lee 2006]
Protein in Micrococcus luteus: synonym: Micrococcus lysodeikticus [Kornberg 1974a, Hamilton 1974]
Protein in Geobacillus kaue: polA (B6E9X1) (isolated from hot springs in Gönen and Hisaralan, Turkey, gene polA) [Caglayan 2011]
Names used in Geobacillus kaue: DNA deoxynucleotidyltransferase [Caglayan 2011]; DNA polymerase I [Caglayan 2011]; polI [Caglayan 2011]
Protein in Oryctolagus cuniculus: studied in [Bambara 1991, Makarova 2008]
Names used in Oryctolagus cuniculus: DNA polymerase iota [Makarova 2008]; pol iota [Makarova 2008]
Protein in Streptococcus pneumoniae: studied in [Amblar 1998a, Amblar 1998b]
Protein in Thermococcus fumicolans: pol (P74918) [Saves 2000]; studied in [Cambon-Bonavita 2004]
Names used in Thermococcus fumicolans: DNA polymerase I [Cambon-Bonavita 2004]
Protein in Human alphaherpesvirus 1: studied in [Liu 2006b, Souza 2008, Sergerie 2008, Cavanaugh 2009]
Names used in Human alphaherpesvirus 1: HSV 1 POL [Liu 2006b]; DNA polymerase [Souza 2008, Sergerie 2008, Cavanaugh 2009]; UL30/UL42 [Cavanaugh 2009]
Protein in Sulfolobus islandicus: Q54324 [Lipps 2004]
Names used in Sulfolobus islandicus: DNA primase-polymerase (bifunctional enzyme) [Lipps 2004]

References:
[Kornberg 1974a] Kornberg, T.; Kornberg, A. Bacterial DNA polymerases (1974), The Enzymes,3rd Ed. (Boyer,P. D. ,ed. ), 10, 119-144.
[Weissbach 1981] Weissbach, A. Cellular and viral-induced eukaryotic polymerases (1981), The Enzymes,3rd Ed. (Boyer,P. D. ,ed. ), 14, 67-86.
[Hamilton 1974] Hamilton, L.D.G. The purification of the DNA polymerase from Micrococcus luteus (1974), Methods Enzymol., 29, 38-45.
[Bambara 1991] Bambara, R.A.; Jessee, C.B. Properties of DNA polymerases delta and epsilon, and their roles in eukaryotic DNA replication (1991), Biochim. Biophys. Acta, 1088, 11-24.
[Terry 1992] Terry, B.J.; Liu, W.C.; Cianci, C.W.; Proszynski, E.; Fernandes, P.; Bush, K.; Meyers, E. Inhibition of herpes simplex virus type 1 DNA polymerase by the natural product oosporein (1992), J. Antibiot., 45, 286-288.
[Niranjanakumari 1993] Niranjanakumari, S.; Gopinathan, K.P. Isolation and characterization of DNA polymerase epsilon from the silk glands of Bombyx mori (1993), J. Biol. Chem., 268, 15557-15564.
[Amblar 1998a] Amblar, M.; Lopez, P. Purification and properties of the 5'-3' exonuclease D190->A mutant of DNA polymerase I from Streptococcus pneumoniae (1998), Eur. J. Biochem., 252, 124-132.
[Amblar 1998b] Amblar, M.; Sagner, G.; Lopez, P. Purification and properties of the 5'-3' exonuclease D10A mutant of DNA polymerase I from Streptococcus pneumoniae: a new tool for DNA sequencing (1998), J. Biotechnol., 63, 17-27.
[Khare 2002] Khare, V.; Eckert, K.A. The proofreading 3'->5' exonuclease activity of DNA polymerases: a kinetic barrier to translesion DNA synthesis (2002), Mutat. Res., 510, 45-54.
[Saves 2000] Saves, I.; Ozanne, V.; Dietrich, J.; Masson, J.M. Inteins of Thermococcus fumicolans DNA polymerase are endonucleases with distinct enzymatic behaviors (2000), J. Biol. Chem., 275, 2335-2341.
[Lee 2006] Lee, Y.; Choi, J.J.; Kwon, S. Cloning, expression, and partial characterization of a family B-type DNA polymerase from the hyperthermophilic crenarchaeon Sulfophobococcus zilligii (2006), Enzyme Microb. Technol., 38, 821-830.
[Liu 2006b] Liu, S.; Knafels, J.D.; Chang, J.S.; Waszak, G.A.; Baldwin, E.T.; Deibel, M.R.; Thomsen, D.R.; Homa, F.L.; Wells, P.A.; Tory, M.C.; Poorman, R.A.; Gao, H.; Qiu, X.; Seddon, A.P. Crystal structure of the herpes simplex virus 1 DNA polymerase (2006), J. Biol. Chem., 281, 18193-18200.
[Kurzynska-Kokorniak 2007a] Kurzynska-Kokorniak, A.; Jamburuthugoda, V.K.; Bibillo, A.; Eickbush, T.H. DNA-directed DNA polymerase and strand displacement activity of the reverse transcriptase encoded by the R2 retrotransposon (2007), J. Mol. Biol., 23, 322-333.
[Jiang 2007] Jiang, C.; Hwang, Y.T.; Randell, J.C.; Coen, D.M.; Hwang, C.B. Mutations that decrease DNA binding of the processivity factor of the herpes simplex virus DNA polymerase reduce viral yield, alter the kinetics of viral DNA replication, and decrease the fidelity of DNA replication (2007), J. Virol., 81, 3495-3502.
[Souza 2008] Souza, T.M.; De Souza, M.C.; Ferreira, V.F.; Canuto, C.V.; Marques, I.P.; Fontes, C.F.; Frugulhetti, I.C. Inhibition of HSV-1 replication and HSV DNA polymerase by the chloroxoquinolinic ribonucleoside 6-chloro-1,4-dihydro-4-oxo-1-(beta-D-ribofuranosyl) quinoline-3-carboxylic acid and its aglycone (2008), Antiviral Res., 77, 20-27.
[Sergerie 2008] Sergerie, Y.; Boivin, G. Hydroxyurea enhances the activity of acyclovir and cidofovir against herpes simplex virus type 1 resistant strains harboring mutations in the thymidine kinase and/or the DNA polymerase genes (2008), Antiviral Res., 77, 77-80.
[Kurzynska-Kokorniak 2007b] Kurzynska-Kokorniak, A.; Jamburuthugoda, V.K.; Bibillo, A.; Eickbush, T.H. DNA-directed DNA polymerase and strand displacement activity of the reverse transcriptase encoded by the R2 retrotransposon (2007), J. Mol. Biol., 374, 322-333.
[Makarova 2008] Makarova, A.V.; Tarantul, V.Z.; Gening, L.V. Evolution of DNA polymerase iota structure and function in eukaryotes (2008), Biochemistry, 73, 346-352.
[Cavanaugh 2009] Cavanaugh, N.A.; Kuchta, R.D. Initiation of new DNA strands by the herpes simplex virus-1 primase-helicase complex and either herpes DNA polymerase or human DNA polymerase alpha (2009), J. Biol. Chem., 284, 1523-1532.
[Caglayan 2011] Caglayan, M.; Bilgin, N. Cloning and sequence analysis of novel DNA polymerases from thermophilic Geobacillus species isolated from hot springs in Turkey: characterization of a DNA polymerase I from Geobacillus kaue strain NB (2011), Appl. Biochem. Biotechnol., 165, 1188-1200.
[Lee 2010b] Lee, J.I.; Cho, S.S.; Kil, E.-J.; Kwon, S.-T. Characterization and PCR application of a thermostable DNA polymerase from Thermococcus pacificus (2010), Enzyme Microb. Technol., 47, 147-152.
[Lipps 2004] Lipps, G.; Weinzierl, A.O.; von Scheven, G.; Buchen, C.; Cramer, P. Structure of a bifunctional DNA primase-polymerase (2004), Nat. Struct. Mol. Biol., 11, 157-162.
[Cambon-Bonavita 2004] Cambon-Bonavita, M.A.; Schmitt, P.; Zieger, M.; Flaman, J.M.; Lesongeur, F.; Raguenes, G.; Bindel, D.; Frisch, N.; Lakkis, Z.; Dupret, D.; Barbier, G.; Querellou, J. Cloning, expression, and characterization of DNA polymerase I from the hyperthermophilic archaea Thermococcus fumicolans (2004), Extremophiles, 4, 215-225.